Organism: Homo sapiens
Source: HGNC, functional category of intercellular communication
Parent category: ion channel

Members (6):
- TMC1, TMC2, TMC3, TMC4, TMC5, TMC7

Category: transmembrane channel like